# Glutamate 5-kinase (proB, UniProt F8JPU9)

Organism: not recorded
EC: 2.7.2.11

## Reactions catalysed
Adenosine triphosphate + L-Glutamic acid <=> Adenosine diphosphate + L-Glutamyl 5-phosphate

## Function
Catalyzes the transfer of a phosphate group to glutamate to form L-glutamate 5-phosphate.